A compound

Properties
Formula: C10H14
Exact mass: 134.1096
Mol weight: 134.22

Reactions
this compound + Oxygen + 2 Reduced ferredoxin + 2 H+ <=> p-Cumic alcohol + 2 Oxidized ferredoxin + H2O (R05266, EC 1.14.15.25)

Pathways
Xylene degradation (map00622)
Metabolic pathways (map01100)
Microbial metabolism in diverse environments (map01120)
Degradation of aromatic compounds (map01220)

Modules
Cymene degradation, p-cymene => p-cumate (M00419)

Classification
Lipids > PR  Prenol lipids > PR01 Isoprenoids > PR0102 C10 isoprenoids (monoterpenes) > PR010209 Menthane monoterpenoids
Phytochemical compounds > Terpenoids > Monoterpenoids (C10) > Cyclic monoterpenes

Name of this compound: p-Cymene
KEGG compound C06575

Cross-references
CAS: 99-87-6
PubChem: 8804
ChEBI: 28768
LIPIDMAPS: LMPR0102090014
KNApSAcK: C00003040
PDB-CCD: MML[PDBj]
NIKKAJI: J11.621A
